MNXR157210: EX uaccg

Reaction: UDP-N-acetyl-3-O-(1-carboxyvinyl)-alpha-D-glucosamine (MNXM731472) [side 1] = UDP-N-acetyl-3-O-(1-carboxyvinyl)-alpha-D-glucosamine (MNXM731472) [side 2]
Mass and charge balanced. Transport between compartments.

The same reaction in each source database:
- BiGG EX_uaccg_e (EX uaccg): UDP-N-acetyl-3-O-(1-carboxyvinyl)-D-glucosamine [model boundary] = UDP-N-acetyl-3-O-(1-carboxyvinyl)-D-glucosamine [extracellular]
